Complex: USH1G-USH2A-WHRN complex
Species: Homo sapiens
Database: CORUM
Synonyms: SANS-USH2A-whirlin complex
Functions: visual perception; sensory perception of sound; photoreceptor connecting cilium; sensory perception of light stimulus
Disease: Mutations in USH1G, USH2A, or WHRN cause Usher syndrome, the most common form of inherited deaf-blindness.
Cell line: in vitro
Purification: coimmunoprecipitation; pull down
Reference: PMID 28137943

Subunits (3):
- USH1G (USH1 protein network component sans): pre-mRNA splicing regulator USH1G
- WHRN (whirlin): Whirlin
- USH2A (usherin): Usherin
